One subsystem of Ankrah2021 - Genome scale metabolic model of Drosophila gut microbe Acetobacter tropicalis (BioModels MODEL2002040004), a genome-scale metabolic model of Acetobacter tropicalis: 4 reactions and 5 genes.

reaction | equation | compartment | EC | gene rule | PMID
Glutamyl-tRNA synthetase | ATP + L-Glutamate + tRNA (Glu) => AMP + L-Glutamyl-tRNA(Glu) + Diphosphate | cytoplasm | 6.1.1.17 | AtDm6_1397 | -
Protoporphyrinogen oxidase (anaerobic) | 3 Fumarate + Protoporphyrinogen IX => Protoporphyrin + 3 Succinate | cytoplasm | 1.3.3.4 | AtDm6_1186 | -
Ferrochelatase | Fe2+ + Protoporphyrin => 2 H+ + Protoheme | cytoplasm | 4.99.1.1 | AtDm6_2134 | -
Heme O synthase | Farnesyl diphosphate + H2O + Protoheme => Heme O + Diphosphate | cytoplasm | 2.5.1.- | AtDm6_2360 and AtDm6_2361 | -

Genes: AtDm6_1397, AtDm6_1186, AtDm6_2134, AtDm6_2360, AtDm6_2361

Subsystem: Heme Biosynthesis